MNXR136552: adenylate kinase

Reaction: ATP (MNXM3) + AMP (MNXM728294) = ADP (MNXM40333)
Not balanced or not checked.

The same reaction in each source database:
- ModelSEED rxn11199 (adenylate kinase; rll_11): ATP + AMP = ADP
